L-lysyl(20)-[histone H4] (cpd42908) in ModelSEED biochemistry

Formed in:
- O2 + 2-Oxoglutarate + N(6)-methyl-L-lysyl(20)-[histone H4] <=> CO2 + Succinate + Formaldehyde + L-lysyl(20)-[histone H4] (rxn56400)
Consumed in:
- S-Adenosyl-L-methionine + L-lysyl(20)-[histone H4] <=> S-Adenosyl-homocysteine + H+ + N(6)-methyl-L-lysyl(20)-[histone H4] (rxn54855)
- 3 S-Adenosyl-L-methionine + L-lysyl(20)-[histone H4] <=> 3 S-Adenosyl-homocysteine + 3 H+ + N(6),N(6),N(6)-trimethyl-L-lysyl(20)-[histone H4] (rxn55689)